Curated chemical-gene interactions, Comparative Toxicogenomics Database
Organism: Mus musculus

The compound results in increased expression of protein:
- Nfe2l2 (PMID 22558124)

Interactions in context:
- KEAP1 protein results in increased susceptibility to the compound (PMID 22558124)

Compound: 5,6-dihydrocyclopenta-1,2-dithiole-3-thione (MeSH C522589)
